Enzyme: prostaglandin-D synthase
EC 5.3.99.2
Class: Isomerases > Intramolecular oxidoreductases > Other intramolecular oxidoreductases
Systematic name: (5Z,13E,15S)-9alpha,11alpha-epidioxy-15-hydroxyprosta-5,13-dienoate D-isomerase
Also called: prostaglandin-H2 Delta-isomerase; prostaglandin-R-prostaglandin D isomerase; PGH-PGD isomerase(5,13)-(15S)-9alpha,11alpha-epidioxy-15-hydroxyprosta-5,13-dienoate Delta-isomerase (incorrect); (5,13)-(15S)-9alpha,11alpha-epidioxy-15-hydroxyprosta-5,13-dienoate D-isomerase; prostaglandin endoperoxide Delta-isomerase; prostaglandin D synthetase

Reaction
(5Z,13E,15S)-9alpha,11alpha-epidioxy-15-hydroxyprosta-5,13-dienoate = (5Z,13E,15S)-9alpha,15-dihydroxy-11-oxoprosta-5,13-dienoate

Reactions in KEGG
Prostaglandin H2 <=> Prostaglandin D2 (R02266)

Substrates
(5Z,13E,15S)-9alpha,11alpha-epidioxy-15-hydroxyprosta-5,13-dienoate

Products
(5Z,13E,15S)-9alpha,15-dihydroxy-11-oxoprosta-5,13-dienoate

Pathways
Arachidonic acid metabolism (map00590)
Metabolic pathways (map01100)

Comment
Brings about the opening of the epidioxy bridge. Some enzymes require glutathione.

Orthologs
prostaglandin-H2 D-isomerase (PTGDS, K01830): human HPGDS, PTGDS
prostaglandin-H2 D-isomerase / glutathione transferase (HPGDS, K04097): human HPGDS

History
EC 5.3.99.2 created 1976, modified 1990

References
Christ-Hazelhof E and Nugteren DH. Purification and characterisation of prostaglandin endoperoxide D-isomerase, a cytoplasmic, glutathione-requiring enzyme. Biochim Biophys Acta 572:43-51 (1979) PMID:32914
Shimizu T et al. Purification and properties of prostaglandin D synthetase from rat brain. J Biol Chem 254:5222-8 (1979) PMID:109431
